Lipooligosaccharide (cpd20849) in ModelSEED biochemistry

Synonyms: LOS; a core oligosaccharide-lipid A; a lipid A-core; a lipid A-core oligosaccharide; a lipooligosaccharide; a rough-form LPS; a rough-form lipopolysaccharide; an (R)-form LPS

KEGG C19596; MetaCyc LOS

Formed in:
- H2O [inside] + ATP [inside] + Lipooligosaccharide [inside] => ADP [inside] + Phosphate [inside] + H+ [inside] + Lipooligosaccharide [outside] (rxn42095, EC 7.5.2.g)
Consumed in:
- Lipooligosaccharide + O-Antigens <=> H2O + Lipopolysaccharides (rxn57317)